Caption: (A) Schematic describing the general metabolic pathway of C4 photosynthesis. (B) The requirement for ATP and NADPH per fixed CO2 in mesophyll and bundle sheath cells of plants representing the NADP-ME, NAD-ME, and PEPCK subtypes of C4 photosynthesis.ATP and NADPH requirements estimated by Edwards and Voznesenskaya []. CA: carbonic anhydrase; Chl: chloroplast; DC: decarboxsylase; OAA: oxaloacetate; PCR cycle: photosynthetic carbon reduction cycle; PEP: phosphoenolpyruvate; PEPC: phosphoenolpyruvate carboxylase; PPDK: pyruvate, phosphate dikinase; RuBisCO: ribulose-1,5-bisphosphate carboxylase/oxygenase.
Paper: How Light Reactions of Photosynthesis in C4 Plants Are Optimized and Protected under High Light Conditions. Wioleta Wasilewska-Dębowska, et al. Int J Mol Sci. 2022 Apr;23(7):3626. PMC8998801, F1
Pathway figure: How Light Reactions of Photosynthesis in C4 Plants Are Optimized and Protected under High Light Conditions
